Relations of Homo sapiens SCGN in Comparative Toxicogenomics Database, through Pathway Commons
Pathway Commons computed the links between genes from records about chemicals. Many just mean that two genes share a chemical or a treatment in the cited papers.

SCGN has its expression controlled by INS [PMID 28628672]; NOG [PMID 27188386].
SCGN is affected by 2,3,7,8-tetrachlorodibenzodioxine [PMID 20106945, 21632981, 26159488]; 3-isobutyl-1-methyl-7H-xanthine [PMID 28628672]; 4,4'-sulfonyldiphenol [PMID 28628672]; Arsenic [PMID 25304211]; Delta(9)-tetrahydrocannabinol [PMID 29691375]; O-methyleugenol [PMID 32234424]; aflatoxin B1 [PMID 20106945, 22100608, 27153756, 32234424]; aflatoxin M1 [PMID 30928695]; all-trans-retinoic acid [PMID 23724009]; benzo[a]pyrene [PMID 21632981, 27901495, 32234424]; bisphenol A [PMID 31601247]; cyclosporin A [PMID 20106945, 25562108, 27989131]; dexamethasone [PMID 28628672]; dicrotophos [PMID 28302478]; dorsomorphin [PMID 27188386]; endosulfan [PMID 26159488]; hydrogen peroxide [PMID 20044591]; indometacin [PMID 28628672]; ivermectin [PMID 32959892]; panobinostat [PMID 27188386]; paracetamol [PMID 29067470]; silicon dioxide [PMID 23806026, 25895662]; sodium arsenite [PMID 28589171, 33939924]; troglitazone [PMID 28934090]; urethane [PMID 28818685].
SCGN is affected by valproic acid [PMID 28001369]; vorinostat [PMID 27188386].
SCGN is in a complex with CAPRIN1.